Organism: Saccharomyces cerevisiae S288C
Source: Gene Ontology annotations (SGD)

Targets (1):
- SPT5 (S000004470), transcription elongation factor SPT5: target of transcription coregulator activity, physical interaction, PMID 11927560

Regulon: LEO1 regulon
Regulator gene: S000005649, Paf1-complex subunit LEO1
